# L-methionine (S)-S-oxide reductase
EC 1.8.4.13
Class: Oxidoreductases > Acting on a sulfur group of donors > With a disulfide as acceptor
Systematic name: L-methionine:thioredoxin-disulfide S-oxidoreductase
Also called: fSMsr; methyl sulfoxide reductase I and II; acetylmethionine sulfoxide reductase; methionine sulfoxide reductase; L-methionine:oxidized-thioredoxin S-oxidoreductase; methionine-S-oxide reductase; free-methionine (S)-S-oxide reductase

Reaction
L-methionine + thioredoxin disulfide + H2O = L-methionine (S)-S-oxide + thioredoxin

Reactions in KEGG
L-Methionine + Thioredoxin disulfide + H2O <=> L-Methionine (S)-S-oxide + Thioredoxin (R07606)
L-Methionine + Thioredoxin disulfide + H2O <=> L-Methionine S-oxide + Thioredoxin (R02025)

Substrates
L-methionine; thioredoxin disulfide; H2O

Products
L-methionine (S)-S-oxide; thioredoxin

Pathways
Cysteine and methionine metabolism (map00270)

Comment
Requires NADPH [2]. The reaction occurs in the opposite direction to that given above. Dithiothreitol can replace reduced thioredoxin. L-Methionine (R)-S-oxide is not a substrate [see EC 1.8.4.14, L-methionine (R)-S-oxide reductase].

History
EC 1.8.4.13 created 1984 as EC 1.8.4.5, part transferred 2006 to EC 1.8.4.13

References
Black S et al. A specific enzymatic reduction of L-(-)methionine sulfoxide and a related nonspecific reduction of diulfides. J Biol Chem 235:2910-2916 (1960)
Ejiri SI et al. Reduction of methionine sulfoxide to methionine by Escherichia coli. J Bacteriol 139:161-4 (1979) PMID:37234
Ejiri SI et al. The purification of methionine sulfoxide reductase from Escherichia coli. Anal Biochem 102:393-8 (1980) PMID:6999943
Weissbach H et al. Methionine sulfoxide reductases: history and cellular role in protecting against oxidative damage. Biochim Biophys Acta 1703:203-12 (2005) PMID:15680228
